Indoles
Mus musculus, Comparative Toxicogenomics Database, MeSH D007211

Interactions in context:
- Indoles analog binds to and results in increased activity of AHR protein (PMID 26001051)
- Indoles analog inhibits the reaction [Tetrachlorodibenzodioxin binds to AHR protein] (PMID 26001051)
- Indoles analog binds to and affects the activity of ESR1 protein (PMID 15911274)
- Indoles analog binds to and affects the activity of ESR2 protein (PMID 15911274)
